Target: PKLR
Organism: Homo sapiens
Identifier: P30613
Protein name: Pyruvate kinase PKLR

Regulation collected from pathway and interaction resources:
1. Signalling regulators without a cited paper, each activates PKLR: CDKN1A [Cui2007, Wang]; FOXA2, MLXIPL [Wang]
2. MLXIPL (Carbohydrate-responsive element-binding protein) induces transcription of PKLR [ExTRI, NTNU.Curated; PMID 10092507, 11470916, 12087089, 16644726, 17341548, 19406844, 19631660, 20100709, 20382893, 21453770, 22338092, 23530060]
3. HNF4A (Hepatocyte nuclear factor 4-alpha) induces transcription of PKLR [ENCODE-distal, ENCODE-proximal, ExTRI, HOCOMOCO, JASPAR, KEGG, NTNU.Curated, PAZAR, DoRothEA confidence A; PMID 10787435, 16644726, 19406844, 23530060, 7755551, 8132632, 8246989, 8314745, 9210417, 9699482]
4. USF1 (Upstream stimulatory factor 1) induces transcription of PKLR [ExTRI, RegNetwork, TFactS, TRED, TRRUST, DoRothEA confidence A; PMID 10497199, 10976753, 12087089, 12177166, 7755551, 7852331, 8246989, 8314745]
5. HNF1A (Hepatocyte nuclear factor 1-alpha) induces transcription of PKLR [ExTRI, NTNU.Curated; PMID 16204235, 2246264, 8314745]
6. MYC (Myc proto-oncogene protein) induces transcription of PKLR [ExTRI, NTNU.Curated; PMID 17341548, 20382893, 9699482]
7. USF2 (Upstream stimulatory factor 2) induces transcription of PKLR [ExTRI, NTNU.Curated, RegNetwork, TRED, TRRUST, DoRothEA confidence A; PMID 12087089, 7852331, 9252379]
8. FOXO1 (Forkhead box protein O1) represses transcription of PKLR [ExTRI, NTNU.Curated, TFactS; PMID 16492665, 23056614]
9. MLX (Max-like protein X) induces transcription of PKLR [ExTRI, NTNU.Curated; PMID 16644726, 20382893]
10. NR2F2 (COUP transcription factor 2) represses transcription of PKLR [ExTRI, GEREDB, PAZAR; PMID 10497199, 9580705]
11. PPARA (Peroxisome proliferator-activated receptor alpha) induces transcription of PKLR [ExTRI, GEREDB, NTNU.Curated; PMID 10787435, 16644726]
12. SREBF1 (Sterol regulatory element-binding protein 1) induces transcription of PKLR [ENCODE-distal, ENCODE-proximal, GEREDB, TFactS; PMID 12177166, 14985368]
13. CREB1 (Cyclic AMP-responsive element-binding protein 1) induces transcription of PKLR [ExTRI, NTNU.Curated; PMID 19406844]
14. GATA1 (Erythroid transcription factor) induces transcription of PKLR [ENCODE-proximal, ExTRI, NTNU.Curated; PMID 8449904]
15. MAX (Protein max) induces transcription of PKLR [ExTRI, NTNU.Curated; PMID 17341548]
16. Binding partners, no direction known: MARCHF8 [KEGG]; MLXIP [KEGG]

Intercellular roles and location: intracellular, receptor